Organism: Homo sapiens

## Subunits
Cyclin-C (CCNC, UniProt P24863). Component of the Mediator complex, a coactivator involved in regulated gene transcription of nearly all RNA polymerase II-dependent genes. Mediator functions as a bridge to convey information from gene-specific regulatory proteins to the basal RNA polymerase II transcription machinery. Mediator is recruited to promoters by direct interactions with regulatory proteins and serves as a scaffold for the assembly of a functional preinitiation complex with RNA polymerase II and the general transcription factors. Binds to and activates cyclin-dependent kinase CDK8 that phosphorylates the CTD (C-terminal domain) of the large subunit of RNA polymerase II (RNAp II), which may inhibit the formation of a transcription initiation complex.
Cell division protein kinase 8 (CDK8, UniProt P49336), EC 2.7.11.22; 2.7.11.23. Component of the Mediator complex, a coactivator involved in regulated gene transcription of nearly all RNA polymerase II-dependent genes. Mediator functions as a bridge to convey information from gene-specific regulatory proteins to the basal RNA polymerase II transcription machinery. Mediator is recruited to promoters by direct interactions with regulatory proteins and serves as a scaffold for the assembly of a functional preinitiation complex with RNA polymerase II and the general transcription factors. Phosphorylates the CTD (C-terminal domain) of the large subunit of RNA polymerase II (RNAp II), which may inhibit the formation of a transcription initiation complex. Phosphorylates CCNH leading to down-regulation of the TFIIH complex and transcriptional repression. Recruited through interaction with MAML1 to hyperphosphorylate the intracellular domain of NOTCH, leading to its degradation
Mediator of RNA polymerase II transcription subunit 1 (MED1, UniProt Q15648). Component of the Mediator complex, a coactivator involved in the regulated transcription of nearly all RNA polymerase II-dependent genes. Mediator functions as a bridge to convey information from gene-specific regulatory proteins to the basal RNA polymerase II transcription machinery. Mediator is recruited to promoters by direct interactions with regulatory proteins and serves as a scaffold for the assembly of a functional preinitiation complex with RNA polymerase II and the general transcription factors.
Mediator of RNA polymerase II transcription subunit 10 (MED10, UniProt Q9BTT4). Component of the Mediator complex, a coactivator involved in the regulated transcription of nearly all RNA polymerase II-dependent genes. Mediator functions as a bridge to convey information from gene-specific regulatory proteins to the basal RNA polymerase II transcription machinery. Mediator is recruited to promoters by direct interactions with regulatory proteins and serves as a scaffold for the assembly of a functional preinitiation complex with RNA polymerase II and the general transcription factors.
Mediator of RNA polymerase II transcription subunit 12 (MED12, UniProt Q93074). Component of the Mediator complex, a coactivator involved in the regulated transcription of nearly all RNA polymerase II-dependent genes. Mediator functions as a bridge to convey information from gene-specific regulatory proteins to the basal RNA polymerase II transcription machinery. Mediator is recruited to promoters by direct interactions with regulatory proteins and serves as a scaffold for the assembly of a functional preinitiation complex with RNA polymerase II and the general transcription factors. This subunit may specifically regulate transcription of targets of the Wnt signaling pathway and SHH signaling pathway.
Mediator of RNA polymerase II transcription subunit 13 (MED13, UniProt Q9UHV7). Component of the Mediator complex, a coactivator involved in the regulated transcription of nearly all RNA polymerase II-dependent genes. Mediator functions as a bridge to convey information from gene-specific regulatory proteins to the basal RNA polymerase II transcription machinery. Mediator is recruited to promoters by direct interactions with regulatory proteins and serves as a scaffold for the assembly of a functional preinitiation complex with RNA polymerase II and the general transcription factors.
Mediator of RNA polymerase II transcription subunit 14 (MED14, UniProt O60244). Component of the Mediator complex, a coactivator involved in the regulated transcription of nearly all RNA polymerase II-dependent genes. Mediator functions as a bridge to convey information from gene-specific regulatory proteins to the basal RNA polymerase II transcription machinery. Mediator is recruited to promoters by direct interactions with regulatory proteins and serves as a scaffold for the assembly of a functional preinitiation complex with RNA polymerase II and the general transcription factors.
Mediator of RNA polymerase II transcription subunit 16 (MED16, UniProt Q9Y2X0). Component of the Mediator complex, a coactivator involved in the regulated transcription of nearly all RNA polymerase II-dependent genes. Mediator functions as a bridge to convey information from gene-specific regulatory proteins to the basal RNA polymerase II transcription machinery. Mediator is recruited to promoters by direct interactions with regulatory proteins and serves as a scaffold for the assembly of a functional preinitiation complex with RNA polymerase II and the general transcription factors.
Mediator of RNA polymerase II transcription subunit 17 (MED17, UniProt Q9NVC6). Component of the Mediator complex, a coactivator involved in the regulated transcription of nearly all RNA polymerase II-dependent genes. Mediator functions as a bridge to convey information from gene-specific regulatory proteins to the basal RNA polymerase II transcription machinery. Mediator is recruited to promoters by direct interactions with regulatory proteins and serves as a scaffold for the assembly of a functional preinitiation complex with RNA polymerase II and the general transcription factors.
Mediator of RNA polymerase II transcription subunit 20 (MED20, UniProt Q9H944). Component of the Mediator complex, a coactivator involved in the regulated transcription of nearly all RNA polymerase II-dependent genes. Mediator functions as a bridge to convey information from gene-specific regulatory proteins to the basal RNA polymerase II transcription machinery. Mediator is recruited to promoters by direct interactions with regulatory proteins and serves as a scaffold for the assembly of a functional preinitiation complex with RNA polymerase II and the general transcription factors.
Mediator of RNA polymerase II transcription subunit 21 (MED21, UniProt Q13503). Component of the Mediator complex, a coactivator involved in the regulated transcription of nearly all RNA polymerase II-dependent genes. Mediator functions as a bridge to convey information from gene-specific regulatory proteins to the basal RNA polymerase II transcription machinery. Mediator is recruited to promoters by direct interactions with regulatory proteins and serves as a scaffold for the assembly of a functional preinitiation complex with RNA polymerase II and the general transcription factors.
Mediator of RNA polymerase II transcription subunit 24 (MED24, UniProt O75448). Component of the Mediator complex, a coactivator involved in the regulated transcription of nearly all RNA polymerase II-dependent genes. Mediator functions as a bridge to convey information from gene-specific regulatory proteins to the basal RNA polymerase II transcription machinery. Mediator is recruited to promoters by direct interactions with regulatory proteins and serves as a scaffold for the assembly of a functional preinitiation complex with RNA polymerase II and the general transcription factors.
Mediator of RNA polymerase II transcription subunit 27 (MED27, UniProt Q6P2C8). Component of the Mediator complex, a coactivator involved in the regulated transcription of nearly all RNA polymerase II-dependent genes. Mediator functions as a bridge to convey information from gene-specific regulatory proteins to the basal RNA polymerase II transcription machinery. Mediator is recruited to promoters by direct interactions with regulatory proteins and serves as a scaffold for the assembly of a functional preinitiation complex with RNA polymerase II and the general transcription factors.
Mediator of RNA polymerase II transcription subunit 31 (MED31, UniProt Q9Y3C7). Component of the Mediator complex, a coactivator involved in the regulated transcription of nearly all RNA polymerase II-dependent genes. Mediator functions as a bridge to convey information from gene-specific regulatory proteins to the basal RNA polymerase II transcription machinery. Mediator is recruited to promoters by direct interactions with regulatory proteins and serves as a scaffold for the assembly of a functional preinitiation complex with RNA polymerase II and the general transcription factors.
Mediator of RNA polymerase II transcription subunit 6 (MED6, UniProt O75586). Component of the Mediator complex, a coactivator involved in the regulated transcription of nearly all RNA polymerase II-dependent genes. Mediator functions as a bridge to convey information from gene-specific regulatory proteins to the basal RNA polymerase II transcription machinery. Mediator is recruited to promoters by direct interactions with regulatory proteins and serves as a scaffold for the assembly of a functional preinitiation complex with RNA polymerase II and the general transcription factors.
Mediator of RNA polymerase II transcription subunit 7 (MED7, UniProt O43513). Component of the Mediator complex, a coactivator involved in the regulated transcription of nearly all RNA polymerase II-dependent genes. Mediator functions as a bridge to convey information from gene-specific regulatory proteins to the basal RNA polymerase II transcription machinery. Mediator is recruited to promoters by direct interactions with regulatory proteins and serves as a scaffold for the assembly of a functional preinitiation complex with RNA polymerase II and the general transcription factors.
Thyroid hormone receptor-associated protein 3 (THRAP3, UniProt Q9Y2W1). Involved in pre-mRNA splicing. Remains associated with spliced mRNA after splicing which probably involves interactions with the exon junction complex (EJC). Can trigger mRNA decay which seems to be independent of nonsense-mediated decay involving premature stop codons (PTC) recognition. May be involved in nuclear mRNA decay. Involved in regulation of signal-induced alternative splicing. During splicing of PTPRC/CD45 is proposed to sequester phosphorylated SFPQ from PTPRC/CD45 pre-mRNA in resting T-cells. Involved in cyclin-D1/CCND1 mRNA stability probably by acting as component of the SNARP complex which associates with both the 3'end of the CCND1 gene and its mRNA. Involved in response to DNA damage. Is excluced from DNA damage sites in a manner that parallels transcription inhibition; the function may involve the SNARP complex. Initially thought to play a role in transcriptional coactivation through its association with the TRAP complex; however, it is not regarded as a stable Mediator complex subunit. Cooperatively with HELZ2, enhances the transcriptional activation mediated by PPARG, maybe through the stabilization of the PPARG binding to DNA in presence of ligand. May play a role in the terminal stage of adipocyte differentiation. Plays a role in the positive regulation of the circadian clock. Acts as a coactivator of the CLOCK-ARNTL/BMAL1 heterodimer and promotes its transcriptional activator activity and binding to circadian target genes (PubMed:24043798).

Enzyme or complex: SMCC complex 2